# proteasome assembly chaperone 1
KEGG ortholog K11875
Symbol: PSMG1, DSCR2, PAC1

Functional classification:
KEGG Orthology (KO) > Brite Hierarchies > Protein families: genetic information processing > Proteasome
Proteasome > Eukaryotic proteasome > Assembling factors > Assembling chaperones

Genes in model organisms:
Homo sapiens (human): PSMG1
Mus musculus (house mouse): Psmg1
Drosophila melanogaster (fruit fly): PSMG1
Danio rerio (zebrafish): psmg1

References:
Le Tallec B et al. 20S proteasome assembly is orchestrated by two distinct pairs of chaperones in yeast and in mammals. Mol Cell 27:660-74 (2007) PMID:17707236
